Pathway figure: Ferroptosis pathway and potential therapeutic drugs for ARDS
Paper: Ferroptosis: a key driver and therapeutic target in the pathogenesis of acute respiratory distress syndrome. Mingjun Yao, et al. Front Immunol. 2025;16(NA). PMC12321553, F6
Possible Homo sapiens genes, matched automatically to the figure's text: CP, ALOX5, VIT

Caption: Ferroptosis pathway and potential therapeutic drugs for ARDS. The processes and mechanisms underlying ferroptosis, a type of controlled cell death marked by iron-dependent lipid peroxidation, are shown in Figure 6. Important elements like the Tf-Fe3+.TfR complex, which promotes iron absorption, and the function of hemoglobin (Hb) and red blood cells (RBC) in iron-related processes are highlighted in the image. It also demonstrates how lipid damage is involved and how iron chelators (like EDTA and DFP) and antioxidants (such NAC, vitamin E, and vitamin C) can protect against it. The figure depicts the contribution of enzymes such as ALOX5 and FSP.1 to lipid peroxidation, as well as the roles of glutathione (GSH) and NADPH in antioxidant defense. A thorough summary of the molecular processes underpinning ferroptosis is given in this graphic
